Organism: Rattus norvegicus
Source: miRTarBase
Content: experimentally tested microRNA to target interactions; genes are those of the organism named

Repressed targets with strong evidence (6):
- Irak1 (interleukin-1 receptor-associated kinase 1): Luciferase reporter assay; qRT-PCR, Western blot, luciferasereporterassay; PMID 27830143, 33717566, 32863945, 23848342
- Klf4 (KLF transcription factor 4): Reporter assay;Western blot;Other; PMID 21109779
- Nfkb1 (nuclear factor kappa B subunit 1): Flow, qRT-PCR, Western blot; PMID 23784108
- Smad4 (SMAD family member 4): Immunocytochemistry, Immunohistochemistry, Luciferase reporter assay, Microarray, qRT-PCR, Western blot (site UAAGGCUGAGAAGUUCUCA, UAAGGCUGAGAGACCUGAA); qRT-PCR, Western blot (site ACUUUAAGGCUGCGCCGUUCUCA); PMID 28205638, 22735812
- Stat1 (signal transducer and activator of transcription 1): qRT-PCR, Western blot; PMID 27780686
- Traf6 (TNF receptor associated factor 6): Luciferase reporter assay; Luciferase reporter assay (site UGCUCUAGAAAGUUGAGUUCUCA, UGCUCUAGAAAGUUGAGAAGACA); qRT-PCR, Western blot; PMID 27830143, 27889748, 23848342, 33717566

Tested and not found to be a functional target (1):
- Snap25 (synaptosome associated protein 25): Western blot; PMID 18381601

microRNA: rno-miR-146a-5p
